aranidipine
Homo sapiens, Comparative Toxicogenomics Database, MeSH C059427

Aranidipine results in increased expression of protein:
- ABCA1 (PMID 16306803)

Aranidipine results in decreased activity of protein:
- CYP1A2 (PMID 10805063)

Interactions in context:
- N-(2-(4-bromocinnamylamino)ethyl)-5-isoquinolinesulfonamide inhibits the reaction [aranidipine results in increased expression of ABCA1 protein] (PMID 16306803)
